Pathway figure: Inositol biosynthesis pathway in Escherichia coli
Paper: Efficient production of myo-inositol in Escherichia coli through metabolic engineering. Ran You, et al. Microb Cell Fact. 2020;19:109. PMC7247202, F1

Caption: Overview of the inositol biosynthesis pathway in Escherichia coli
